EC 3.5.1.55: long-chain-fatty-acyl-glutamate deacylase (BRENDA)
Reaction: N-long-chain-fatty-acyl-L-glutamate + H2O = a long-chain carboxylate + L-glutamate
Class: Hydrolases > Acting on carbon-nitrogen bonds, other than peptide bonds > In linear amides
Synonyms: long-chain acylglutamate amidase, long-chain aminoacylase, long-chain-fatty-acyl-glutamate deacylase, N-acyl-D-glutamate deacylase

Protein in Brevundimonas diminuta: studied in [Fukuda 1982, Shintani 1984]
Substrates and products in Brevundimonas diminuta: not: acetyl-L-glutamate [Fukuda 1982]; does not act on acyl derivatives of other amino acids [Fukuda 1982]; N-lauroyl-L-aspartate + H2O -> lauroate + L-aspartate [Fukuda 1982]; N-lauroyl-L-glutamate + H2O -> lauroate + L-glutamate (C12, 99% of the activity with pentadecanoyl-L-glutamate) [Fukuda 1982]; N-myristoyl-L-glutamate + H2O -> myristoate + L-glutamate (C14, 97% of the activity with pentadecanoyl-L-glutamate) [Fukuda 1982]; N-palmitoyl-L-glutamate + H2O -> palmitate + L-glutamate (C16, 60% of the activity with pentadecanoyl-L-glutamate) [Fukuda 1982]; N-pentadecanoyl-L-glutamate + H2O -> pentadecanoate + L-glutamate (best substrate) [Fukuda 1982]; N-stearoyl-L-glutamate + H2O -> stearate + L-glutamate (36% of the activity with pentadecanoyl-L-glutamate) [Fukuda 1982]; N-undecanoyl-L-glutamate + H2O -> undecanoate + L-glutamate (73% of the activity with pentadecanoyl-L-glutamate) [Fukuda 1982]; enzyme I is almost specific to the lipoamino acids containing L-glutamate [Shintani 1984]; enzyme II shows broader substrate specificity than enzyme I and catalyzes the hydrolysis of lipoamino acids containing various amino acid residues [Shintani 1984]; N-lauroyl-L-aspartate + H2O -> lauroate + L-aspartate (54% of the activity with palmitoyl-L-glutamate) [Shintani 1984]; N-lauroyl-L-glutamate + H2O -> lauroate + L-glutamate (85% of the activity with palmitoyl-L-glutamate) [Shintani 1984]; N-lauroylglycine + H2O -> lauroate + glycine (17.5% of the activity with palmitoyl-L-glutamate) [Shintani 1984]; N-myristoyl-L-glutamate + H2O -> myristoate + L-glutamate (91% of the activity with palmitoyl-L-glutamate) [Shintani 1984]; N-myristoyl-L-glutamate + H2O -> myristoate + L-glutamate (51% of the activity with N-decanoyl-L-glutamate) [Shintani 1984]; N-palmitoyl-L-glutamate + H2O -> palmitate + L-glutamate (best substrate) [Shintani 1984]; N-stearoyl-L-glutamate + H2O -> stearate + L-glutamate (28% of the activity with palmitoyl-L-glutamate) [Shintani 1984]; N-undecanoyl-L-glutamate + H2O -> undecanoate + L-glutamate (51% of the activity with palmitoyl-L-glutamate) [Shintani 1984]
Activators (+) in Brevundimonas diminuta: 2-mercaptoethanol [Shintani 1984]; DTT [Shintani 1984]; L-cysteine [Shintani 1984]; reduced glutathione [Shintani 1984]
Inhibitors (-) in Brevundimonas diminuta: Ba2+ (slight inhibition) [Fukuda 1982]; Cu2+ (slight inhibition) [Fukuda 1982]; Hg2+ [Fukuda 1982]; Hg2+ (HgCl2) [Shintani 1984]; iodoacetamide [Shintani 1984]; PCMB [Shintani 1984]
KM in Brevundimonas diminuta: 0.083 mM for N-myristoyl-L-glutamate [Fukuda 1982]; 0.14 mM for N-palmitoyl-L-glutamate [Fukuda 1982]; 0.17 mM for N-lauroyl-L-glutamate [Fukuda 1982]; 0.33 mM for N-stearoyl-L-glutamate [Fukuda 1982]; 1.4 mM for N-lauroyl-L-aspartate [Shintani 1984]; 2 mM for N-stearoyl-L-glutamate [Shintani 1984]; 2 mM for N-lauroylglycine [Shintani 1984]; 4.9 mM for N-palmitoyl-L-glutamate [Shintani 1984]; 5 mM for N-myristoyl-L-glutamate [Shintani 1984]; 7.1 mM for N-lauroyl-L-glutamate [Shintani 1984]
Specific activity in Brevundimonas diminuta: 2933 µmol/min/mg [Fukuda 1982]; 1857 µmol/min/mg [Shintani 1984]
Subunits in Brevundimonas diminuta: octamer (8 * 40000, enzyme I, SDS -PAGE) [Shintani 1984]; tetramer (4 * 55000, enzyme II, SDS-PAGE) [Shintani 1984]
Molecular weight in Brevundimonas diminuta: 300000 Da (enzyme I, gel filtration) [Fukuda 1982]; 40000 Da (8 * 40000, enzyme I, SDS -PAGE) [Shintani 1984]; 55000 Da (4 * 55000, enzyme II, SDS-PAGE) [Shintani 1984]; 220000 Da (enzyme II, gel filtration) [Shintani 1984]
pH optimum in Brevundimonas diminuta: 8 (substrate N-lauroyl-L-glutamate, N-myristoyl-L-glutamate) [Fukuda 1982, Shintani 1984]; 8.5 (substrate N-palmitoyl-L-glutamate) [Fukuda 1982]; 9 (substrate N-tearoyl-L-glutamate) [Fukuda 1982]; 6-9 (substrate lauroyl-DL-valine, lauroylglycine) [Shintani 1984]; 8 (N-lauroyl-L-aspartate, N-lauroyl-L-phenylalanine, N-palmitoyl-L-glutamate) [Shintani 1984]
Temperature optimum in Brevundimonas diminuta: 25 °C (assay at) [Fukuda 1982]; 30 °C [Shintani 1984]
pH stability in Brevundimonas diminuta: 6 (4°C, 24 h, 60% loss of activity, enzyme form I) [Fukuda 1982]; 7-11 (4°C, 24 h, stable, enzyme form I) [Fukuda 1982]; 4-11 (4°C, 24 h, stable, enzyme form II) [Shintani 1984]
Thermal stability in Brevundimonas diminuta: 60 °C (pH 7, 10 min, quite stable, enzyme form I) [Fukuda 1982]; 70 °C (pH 7, 10 min, complete inactivation, enzyme form I) [Fukuda 1982]; 40 °C (pH 7.0, 10 min, 50% loss of activity, enzyme II) [Shintani 1984]; 55 °C (pH 7, 10 min, almost complete loss of activity, enzyme II) [Shintani 1984]
Purification in Brevundimonas diminuta: enzyme I [Fukuda 1982]; enzyme II [Shintani 1984]

Protein in Penicillium sp.: studied in [Murase 1993]
Substrates and products in Penicillium sp.: not: acetyl-L-glutamate [Murase 1993]; N-arachidonoyl-L-glutamate + H2O -> arachidonate + L-glutamate (32% of the activity with N-decanoyl-L-glutamate) [Murase 1993]; N-benzoyl-L-glutamate + H2O -> benzoate + L-glutamate (74% of the activity with N-decanoyl-L-glutamate) [Murase 1993]; N-decanoyl-L-glutamate + H2O -> decanoate + L-glutamate (best substrate) [Murase 1993]; N-lauroyl-L-glutamate + H2O -> lauroate + L-glutamate (88% of the activity with N-decanoyl-L-glutamate) [Murase 1993]; N-myristoyl-L-glutamate + H2O -> myristoate + L-glutamate [Murase 1993]; N-octanoyl-L-glutamate + H2O -> octanoate + L-glutamate (80% of the activity with decanoyl-L-glutamate) [Murase 1993]; N-oleolyl-L-glutamate + H2O -> oleate + L-glutamate [Murase 1993]; N-oleoyl-L-glutamate + H2O -> oleate + L-glutamate (67% of the activity with N-decanoyl-L-glutamate) [Murase 1993]; N-palmitoyl-L-glutamate + H2O -> palmitate + L-glutamate (49% of the activity with N-decanoyl-L-glutamate) [Murase 1993]; N-stearoyl-L-glutamate + H2O -> stearate + L-glutamate (67% of the activity with N-decanoyl-L-glutamate) [Murase 1993]
Metals and ions in Penicillium sp.: Ca2+ (activates) [Murase 1993]; Cd2+ (activates) [Murase 1993]; Cu2+ (activates) [Murase 1993]; Mg2+ (activates) [Murase 1993]; Ni2+ (activates) [Murase 1993]
Inhibitors (-) in Penicillium sp.: DTT [Murase 1993]; Hg2+ (95% inhibition) [Murase 1993]; PCMB [Murase 1993]
KM in Penicillium sp.: 0.21 mM for N-oleoyl-L-glutamate [Murase 1993]; 0.21 mM for N-oleolyl-L-glutamate [Murase 1993]
Specific activity in Penicillium sp.: 624.5 µmol/min/mg [Murase 1993]
Source tissue in Penicillium sp.: mycelium [Murase 1993]
Molecular weight in Penicillium sp.: 192000 Da (gel filtration) [Murase 1993]
pH optimum in Penicillium sp.: 8.5 [Murase 1993]
pH stability in Penicillium sp.: 6-8 (30°C, 5 h, stable) [Murase 1993]
Thermal stability in Penicillium sp.: 40 °C (pH 8.0, 15 min, stable) [Murase 1993]

Protein in Penicillium sp. B-001: studied in [Murase 1993]
Substrates and products in Penicillium sp. B-001: not: acetyl-L-glutamate [Murase 1993]; N-decanoyl-L-glutamate + H2O -> decanoate + L-glutamate (best substrate) [Murase 1993]; N-lauroyl-L-glutamate + H2O -> lauroate + L-glutamate (88% of the activity with N-decanoyl-L-glutamate) [Murase 1993]; N-myristoyl-L-glutamate + H2O -> myristoate + L-glutamate [Murase 1993]; N-palmitoyl-L-glutamate + H2O -> palmitate + L-glutamate (49% of the activity with N-decanoyl-L-glutamate) [Murase 1993]

References:
[Fukuda 1982] Fukuda, H.; Iwade, S.; Kimura, A. A new enzyme: long acyl aminoacylase from Pseudomonas diminuta (1982), J. Biochem., 91, 1731-1738.
[Shintani 1984] Shintani, Y.; Fukuda, H.; Okamoto, N.; Murata, K.; Kimura, A. Isolation and characterization of N-long chain acyl aminoacylase from Pseudomonas diminuta (1984), J. Biochem., 96, 637-643.
[Murase 1993] Murase, H.; Kunieda, T.; Terao, J.; Nagao, A. Purification and characterisation of long chain acyl aminoacylase from Penicillium sp. B-001 (1993), Biosci. Biotechnol. Biochem., 57, 854-855.